omega-Conotoxin GVIA
Canis lupus familiaris, Comparative Toxicogenomics Database, MeSH D020866

Effects on cell and tissue processes:
- [omega-Conotoxin GVIA results in decreased regulation of vascular associated smooth muscle cell membrane depolarization] which results in decreased positive regulation of membrane depolarization, in Mesenteric Veins, Muscle, Smooth, Vascular (PMID 15958164)
- omega-Conotoxin GVIA results in decreased regulation of vascular associated smooth muscle cell membrane depolarization, in Mesenteric Veins, Muscle, Smooth, Vascular (PMID 15958164)
